Enzyme: mycocerosate synthase
EC 2.3.1.111
Class: Transferases > Acyltransferases > Transferring groups other than aminoacyl groups
Systematic name: long-chain acyl-[mycocerosic acid synthase]:methylmalonyl-CoA C-acyltransferase (mycocerosate-forming)
Also called: mas (gene name); mycocerosic acid synthase; acyl-CoA:methylmalonyl-CoA C-acyltransferase (decarboxylating, oxoacyl- and enoyl-reducing); long-chain acyl-CoA:methylmalonyl-CoA C-acyltransferase (mycocerosate-forming)

## Reaction
  (1) a long-chain acyl-[mycocerosic acid synthase] + 3 methylmalonyl-CoA + 6 NADPH + 6 H+ = a trimethylated-mycocerosoyl-[mycocerosate synthase] + 3 CoA + 3 CO2 + 6 NADP+ + 3 H2O
  (2) a long-chain acyl-[mycocerosic acid synthase] + 4 methylmalonyl-CoA + 8 NADPH + 8 H+ = a tetramethylated-mycocerosoyl-[mycocerosate synthase] + 4 CoA + 4 CO2 + 8 NADP+ + 4 H2O

## Reactions in KEGG
  Acyl-CoA + n Methylmalonyl-CoA + 2n NADPH + 2n H+ + Acyl-carrier protein <=> Multi-methyl-branched acyl-[acp] + (n+1) CoA + n CO2 + 2n NADP+ + n H2O (R05189)
  Eicosanoyl-CoA + 4 Methylmalonyl-CoA + 8 NADPH + 8 H+ + Acyl-carrier protein <=> C32-Mycocerosyl-[acp] + 5 CoA + 4 CO2 + 8 NADP+ + 4 H2O (R11450)

## Substrates
  long-chain acyl-[mycocerosic acid synthase]; methylmalonyl-CoA; NADPH; H+

## Products
  trimethylated-mycocerosoyl-[mycocerosate synthase]; CoA; CO2; NADP+; H2O; tetramethylated-mycocerosoyl-[mycocerosate synthase]

## Comment
  The enzyme, characterized from mycobacteria, is loaded with a long-chain acyl moiety by EC 6.2.1.49, long-chain fatty acid adenylyltransferase FadD28, and elongates it by incorporation of three or four methylmalonyl (but not malonyl) residues, to form tri- or tetramethyl-branched fatty-acids, respectively, such as 2,4,6,8-tetramethyloctacosanoate (C32-mycocerosate). Since the enzyme lacks a thioesterase domain, the product remains bound and requires additional enzyme(s) for removal. Even though the enzyme can accept C6 to C20 substrates in vitro, it prefers to act on C14-C20 substrates in vivo.

## Orthologs
  mycocerosic acid synthase (mas, K11628)

## History
  EC 2.3.1.111 created 1989, modified 2016, modified 2017

## References
  Rainwater DL and Kolattukudy PE. Fatty acid biosynthesis in Mycobacterium tuberculosis var. bovis Bacillus Calmette-Guerin. Purification and characterization of a novel fatty acid synthase, mycocerosic acid synthase, which elongates n-fatty acyl-CoA with methylmalonyl-CoA. J Biol Chem 260:616-23 (1985) PMID:3880746
  Mathur M and Kolattukudy PE. Molecular cloning and sequencing of the gene for mycocerosic acid synthase, a novel fatty acid elongating multifunctional enzyme, from Mycobacterium tuberculosis var. bovis Bacillus Calmette-Guerin. J Biol Chem 267:19388-95 (1992) PMID:1527058
  Trivedi OA et al. Dissecting the mechanism and assembly of a complex virulence mycobacterial lipid. Mol Cell 17:631-43 (2005) PMID:15749014
  Menendez-Bravo S et al. Expanding the chemical diversity of natural esters by engineering a polyketide-derived pathway into Escherichia coli. Metab Eng 24:97-106 (2014) PMID:24831705
